# (Gal)2 (GlcNAc)4 (Man)3 (Neu5Ac)2
KEGG glycan G03918

[Properties]
* Mass: 2224
* Composition: (Gal)2 (GlcNAc)4 (Man)3 (Neu5Ac)2

[Cross-references]
* CCSD
* GlyTouCan: G37997JT
* JCGGDB: JCGG-STR010557
